Ortholog: lemur tyrosine kinase 3
KEGG ortholog K08899
Symbol: LMTK3
EC: 2.7.10.1

## Functional classification
  KEGG Orthology (KO) > Brite Hierarchies > Protein families: metabolism > Protein kinases
  KEGG Orthology (KO) > Brite Hierarchies > Protein families: metabolism > Protein phosphatases and associated proteins
  Enzymes > 2. Transferases > 2.7  Transferring phosphorus-containing groups > 2.7.10  Protein-tyrosine kinases > 2.7.10.1  receptor protein-tyrosine kinase
  Protein kinases > Receptor tyrosine kinases (RTK) > LMR family [OT]
  Protein phosphatases and associated proteins > Protein serine/threonine phosphatases > Phosphoprotein phosphatases (PPPs) > Protein phosphatase-1 > PP1-interacting proteins (PIPs)

## Genes in model organisms
  Homo sapiens (human): LMTK3
  Mus musculus (house mouse): Lmtk3
  Rattus norvegicus (rat): Lmtk3

## References
  Giamas G et al. Kinome screening for regulators of the estrogen receptor identifies LMTK3 as a new therapeutic target in breast cancer. Nat Med 17:715-9 (2011) doi:10.1038/nm.2351
